ICA acts on multiple molecular targets to prevent apoptosis induced by ERS (endoplasmic reticulum stress)
Icariin Against Neurodegeneration: A Focus in Cell Death Pathways. Vinícius Rodrigues-Soares, et al. Int J Mol Sci. 2026 Mar;27(5). PMC12984914, F5

ICA acts on multiple molecular targets to prevent apoptosis induced by ERS (endoplasmic reticulum stress). Misfolded or unfolded proteins in the ER are retrotranslocated to the cytosol and ubiquitinated (Ub) by synoviolin. ICA stimulates NFE2L, which may further promote synoviolin expression. Excess accumulation of misfolded proteins in the ER activates the unfolded protein response (UPR) sensors ATF6, PERK, and IRE1α. ATF6 translocates to the Golgi apparatus, where it is cleaved into its active form (ATF6f), whereas PERK and IRE1α are activated through autophosphorylation. Activation of both sensors leads to increased CHOP (C/EBP-homologous protein). CHOP promotes the transcription of pro-apoptotic factors, such as BAX, BIM, and PUMA, while suppressing anti-apoptotic proteins, including Bcl2 and Bcl-XL. ICA inhibits IRE1α and ATF6 activation by activating the pAkt pathway, PERK activation, and CHOP expression, while increasing Bcl2 and reducing BAX expression. IRE1α can also form a signaling platform with ASK1 and TRAF2. ASK1 activates p38 MAPK and JNK, promoting CHOP expression and apoptosis. The dissociation of TRAF2 from procaspase-12 located in the ER membrane favors its activation, thereby promoting the proteolytic cleavage of caspases. ICA can inhibit caspase-12 activation and block apoptosis through this pathway. ER calcium release into the cytosol increases ROS production and promotes calpain activation. Calpain promotes the conversion of procaspase-12 into active caspase-12, which subsequently activates caspase-9 and caspase-3, leading to apoptosis. Furthermore, ICA promotes the nuclear translocation of Nrf2, enhancing antioxidant and anti-apoptotic responses

Text mining of the figure suggests these Homo sapiens genes: ATF6, ELF2, ATF4, NFE2L1, TRAF2, BCL2, BAX
